Homer1 (homer scaffolding protein 1)
Mus musculus, PhosphoSitePlus regulatory sites

Protein type: Adaptor/scaffold; Cell development/differentiation
UniProt: Q9Z2Y3

Modified sites with a known effect (1):
- S117 phosphorylation: ARLAKEKsQEKMELT | function: molecular association, regulation | protein binding: GluR5 (disrupted) | note: circuit hyperexcitability in fragile X syndrome | PMID 26670047
